MNXR110736: 1-nitro-7-glutathionyl-8-hydroxy-7,8-dihydronaphthalene glutathione-lyase (epoxide-forming)

Reaction: 1-Nitro-7-glutathionyl-8-hydroxy-7,8-dihydronaphthalene = H(+) + glutathione + 1-Nitronaphthalene-7,8-oxide
Mass and charge balanced.
Compounds:
- 1-Nitro-7-glutathionyl-8-hydroxy-7,8-dihydronaphthalene (MNXM1104940; chebi:34102), C20H24N4O9S, charge 0, SMILES N[C@@H](CCC(=O)N[C@@H](CSC1C=CC2=CC=CC([N+](=O)[O-])=C2C1O)C(=O)NCC(=O)O)C(=O)O
- H(+) (MNXM1; mnx:PROTON), H, charge 1, SMILES [H+]
- glutathione (MNXM490899; chebi:57925), C10H16N3O6S, charge -1, SMILES [NH3+][C@@H](CCC(=O)N[C@@H](CS)C(=O)NCC(=O)[O-])C(=O)[O-]
- 1-Nitronaphthalene-7,8-oxide (MNXM5418; chebi:34106), C10H7NO3, charge 0, SMILES O=[N+]([O-])C1=CC=CC2=C1C1OC1C=C2
EC numbers: 2.5.1.18 (glutathione transferase)

The same reaction in each source database:
- KEGG R07024 (1-nitro-7-glutathionyl-8-hydroxy-7,8-dihydronaphthalene glutathione-lyase (epoxide-forming)): 1-Nitronaphthalene-7,8-oxide + Glutathione <=> 1-Nitro-7-glutathionyl-8-hydroxy-7,8-dihydronaphthalene
- ModelSEED rxn04831 (1-nitro-7-glutathionyl-8-hydroxy-7,8-dihydronaphthalene glutathione-lyase (epoxide-forming); 1-Nitronaphthalene-7,8-oxide:glutathione R-transferase; R07024): GSH + 1-Nitronaphthalene-7,8-oxide = 1-Nitro-7-glutathionyl-8-hydroxy-7,8-dihydronaphthalene
- VMH HMR_7084: h + Reduced glutathione + 1-Nitronaphthalene-7,8-Oxide => 1-Nitro-7-Glutathionyl-8-Hydroxy-7,8-Dihydronaphthalene
